Il17b (MGI:MGI:1928397)
GO-CAM causal activity model. Organism: Mus musculus.

Annotated activities:
- Il17b has cytokine activity [PMID 17982105]
- Il17b acts causally upstream of or within neutrophil chemotaxis [PMID 10749887]
- Il17b acts causally upstream of or within positive regulation of cytokine production involved in inflammatory response [PMID 17982105]
- Il17b has signaling receptor binding [PMID 10749887]